MNXR110918: S-adenosyl-L-methionine:rRNA (adenine-N6-)-methyltransferase

Reaction: S-adenosyl-L-homocysteine (MNXM1102167) + H(+) (MNXM1) + rRNA containing N6-methyladenine (MNXM5920) = S-adenosyl-L-methionine (MNXM1363767) + Adenine in rRNA (MNXM147426)
Mass and charge balanced.
EC numbers: 2.1.1.181 (23S rRNA (adenine(1618)-N(6))-methyltransferase)

The same reaction in each source database:
- KEGG R07232 (S-adenosyl-L-methionine:rRNA (adenine-N6-)-methyltransferase): S-Adenosyl-L-methionine + Adenine in rRNA <=> S-Adenosyl-L-homocysteine + rRNA containing N6-methyladenine
